Bmi1 (MGI:MGI:88174)
GO-CAM causal activity model. Organism: Mus musculus.

Annotated activities:
- Bmi1 has chromatin binding [direct assay: PMID 24105743]
- Bmi1 has chromatin binding; input Hoxc13 [direct assay: PMID 16359901]
- Bmi1 acts causally upstream of or within brain development [mutant phenotype: PMID 7926765]
- Bmi1 acts causally upstream of or within DNA methylation-dependent constitutive heterochromatin formation (input Sfrp1; input Fas) [mutant phenotype: PMID 24105743]
- Bmi1 acts causally upstream of or within negative regulation of transcription by RNA polymerase II (occurs in embryo; input Hoxb6) [genetic interaction: PMID 11290297]
- Bmi1 acts causally upstream of or within regulation of adaxial/abaxial pattern formation [genetic interaction: PMID 17107999]
- Bmi1 acts causally upstream of or within negative regulation of transcription by RNA polymerase II [genetic interaction: PMID 17107999]
- Bmi1 acts causally upstream of or within in utero embryonic development [genetic interaction: PMID 11290297]
- Bmi1 acts causally upstream of or within embryonic skeletal system development (results in development of cranium) [genetic interaction: PMID 11290297]
- Bmi1 acts causally upstream of or within humoral immune response [mutant phenotype: PMID 7926765]
- Bmi1 acts causally upstream of or within negative regulation of transcription by RNA polymerase II (input Sfrp1; input Fas) [mutant phenotype: PMID 24105743]
- Bmi1 acts causally upstream of or within embryonic skeletal system development (results in development of appendicular skeleton) [genetic interaction: PMID 11290297]
- Bmi1 acts causally upstream of or within negative regulation of apoptotic signaling pathway [genetic interaction: PMID 11290297]
- Bmi1 acts causally upstream of or within embryonic skeletal system development (results in development of axial skeleton) [genetic interaction: PMID 11290297]
- Bmi1 acts causally upstream of or within embryonic skeletal system development (results in development of exoccipital bone) [genetic interaction: PMID 11290297]
- Bmi1 acts causally upstream of or within skeletal system development [mutant phenotype: PMID 7926765]
- Bmi1 acts causally upstream of or within somatic stem cell division (occurs in hemolymphoid system; input hematopoietic stem cell) [mutant phenotype: PMID 12714971]
- Bmi1 acts causally upstream of or within embryonic skeletal system development (results in development of secondary palate) [genetic interaction: PMID 11290297]
- Bmi1 acts causally upstream of or within chromatin organization [direct assay, genetic interaction: PMID 16359901, PMID 16687444]
- Bmi1 acts causally upstream of or within embryonic skeletal system morphogenesis [genetic interaction: PMID 11290297]
- Bmi1 acts causally upstream of or within hematopoietic stem cell homeostasis [sequence orthology: GO_REF:0000008]
- Bmi1 acts causally upstream of or within rostrocaudal neural tube patterning (occurs in neural tube) [mutant phenotype: PMID 8887324]
- Bmi1 has promoter-specific chromatin binding [direct assay: PMID 22770845]
- Bmi1 has protein binding; input Cbx2; occurs in embryo [physical interaction: PMID 9367786]
- Bmi1 has protein binding; input Ring1 [physical interaction: PMID 16359901]
- Bmi1 has protein binding; input Yy1 [physical interaction: PMID 17107999]
- Bmi1 has protein binding; input Cbx4; occurs in embryo [physical interaction: PMID 9367786]
- Bmi1 has protein binding; input Zfp277 [physical interaction: PMID 20808772]
- Bmi1 has protein binding; input Cbx8 [physical interaction: PMID 16359901]
- Bmi1 has protein binding; input Rnf2 [physical interaction: PMID 16359901]
- Bmi1 has protein binding; input Phc2 [physical interaction: PMID 9627119]
- Bmi1 has ubiquitin-protein transferase activator activity; input Rnf2 [direct assay: PMID 16359901]
Other statements:
- Bmi1 (located in heterochromatin) [direct assay: PMID 18311137]
- Bmi1 (located in nuclear body) [direct assay: PMID 12183370]
- Bmi1 (located in nucleus (part of somite)) [direct assay: PMID 17107999]
- Bmi1 (located in nucleus) [sequence orthology: PMID 9367786]
- Bmi1 (part of PRC1 complex) [direct assay: PMID 16359901]
- Bmi1 (part of PcG protein complex) [direct assay: PMID 16624538]